# (+)-Pinoresinol
KEGG compound C05366

[Properties]
  Formula: C20H22O6
  Exact mass: 358.1416
  Mol weight: 358.38

[Reactions]
  Lariciresinol + NADP+ <=> (+)-Pinoresinol + NADPH + H+ (R10225, EC 1.23.1.1)
  Coniferyl alcohol <=> (+)-Pinoresinol (R12126)
  (+)-Pinoresinol + [Reduced NADPH---hemoprotein reductase] + Oxygen <=> (+)-Piperitol + [Oxidized NADPH---hemoprotein reductase] + 2 H2O (R12153, EC 1.14.19.74)
  (+)-Pinoresinol + 2 Oxidized azurin + H2O <=> (+)-6-Hydroxypinoresinol + 2 Reduced azurin + 2 H+ (R12653, EC 1.17.9.2)

[Pathways]
  Biosynthesis of various plant secondary metabolites (map00999)
  Biosynthesis of phenylpropanoids (map01061)
  Metabolic pathways (map01100)
  Biosynthesis of secondary metabolites (map01110)

[Modules]
  Podophyllotoxin biosynthesis, coniferyl alcohol => podophyllotoxin (M00902)

[Classification]
  Phytochemical compounds > Phenylpropanoids > Lignans > Lignans
  Dietary phytochemicals [br08012.html] > Other phytochemicals

[Comment]
  (-)-Pinoresinol

[Cross-references]
  CAS: 487-36-5
  PubChem: 7741
  KNApSAcK: C00007190
  PDB-CCD: GEC[PDBj]
  NIKKAJI: J322.968H
